Pathway figure: Rps27a might act as a controller of microglia activation in triggering neurodegenerative diseases
Paper: Rps27a might act as a controller of microglia activation in triggering neurodegenerative diseases. Nasibeh Khayer, et al. PLoS One. 2020;15(9):e0239219. PMC7498011, F5
Possible Homo sapiens genes, matched automatically to the figure's text: IFNA13, IL31, LTBR, FCER2, ABL1, IL10RB, PRG2, VIPR1, PDCD1, TREM2, PTAFR, IL18, CYBA, CHGA, TOLLIP, HLA-F, TRAF3, ITK, SRC, KLRF1, RPS27A, ILF2, C1QBP, PLSCR1, TNFRSF4, CAPZA1, POLR3K, PIK3CD, UBB, TRIM21, ITGB1, HLA-E, JAK1, PRKCE, CORO1A, DEFB123, TNFRSF9, SRMS, IL24, IKBKE, DRD2, IL6ST, IL27, FGB

Caption: The biological relevance of 14 statistically significant triplets was confirmed by KEGG pathway enrichment analysis as well as GRN analysis. A subnetwork of GRN that includes the regulatory relations of such triplets is shown here. Red nodes represent the X3 position gene in each triplet, green nodes represent the X1 and X2 position genes, and other genes are presented by blue nodes.
